MNXR137340: Ribonucleoside-diphosphate reductase large chain 1

Reaction: UDP (MNXM1102128) + thioredoxin dithiol (MNXM155) = dUDP (MNXM572) + trdox (MNXM729079) + H2O (WATER)
Not balanced or not checked.
Compounds:
- UDP (MNXM1102128; chebi:58223), C9H11N2O12P2, charge -3, SMILES O=C1C=CN([C@@H]2O[C@H](COP(=O)([O-])OP(=O)([O-])[O-])[C@@H](O)[C@H]2O)C(=O)N1
- thioredoxin dithiol (MNXM155; chebi:15967)
- dUDP (MNXM572; chebi:60471), C9H11N2O11P2, charge -3, SMILES O=C1C=CN([C@H]2C[C@H](O)[C@@H](COP(=O)([O-])OP(=O)([O-])[O-])O2)C(=O)N1
- trdox (MNXM729079; seedM:cpd11420), C10H13N4O4S2*4, charge 1, SMILES [*][NH2+][C@H]1CSSC[C@@H](C([*])=O)NC(=O)[C@H]([*])NC(=O)[C@H]([*])NC1=O
- H2O (WATER; mnx:WATER), H2O, charge 0, SMILES [H]O[H]

The same reaction in each source database:
- ModelSEED rxn13081 (Ribonucleoside-diphosphate reductase large chain 1; RNR1_4): UDP + thioredoxin-dithiol = H2O + dUDP + trdox
